SynGO synapse annotation of Anp32e
GO-CAM causal activity model. Organism: Mus musculus.
Rationale: Figure 8h: Electron microscopy of mouse cerebellum with DAB-labeling for ANP32E (aka. Cpd1) showed localization to presynaptic vesicle membranes, postsynaptic densities and vacuoles resembling postsynaptic endosomes.. Experimental description: M&M: "Electron microscopy Adult male mice were subjected to intracardiac perfusion with saline, followed by 4% paraformaldehyde in 0.1 m cacodylate. Adult male animals were anaesthetized. Brains were extracted, and 40-um-thick vibratome sections were obtained and stained for Anp32e/Cpd1, PP2A or control with a peroxidase-coupled secondary antibody, followed by a DAB-labelling reaction as indicated in the immunohistochemistry section." antibody: "Two polyclonal antibodies recognizing murine Anp32e/Cpd1, Cpd1a and Cpd1b were generated. Cpd1a was raised against a synthetic peptide including amino acids 87-101 (CPNLTYLNLSGNKIK) and Cpd1b recognizing amino acids 23-35 (VLDNCLCVNGEIE)." BLAST against mouse proteome confirmed that both peptides match gene ANP32E.
Gene products: Anp32e

Annotated activities:
1. activity of Anp32e [electron microscopy, immunodetection assay: PMID 16420440]
   occurs in: postsynaptic endosome membrane (part of glutamatergic synapse (part of cerebellum)) [PMID 16420440]